MNXR137223: 3-oxoacyl-[acyl-carrier-protein] reductase

Reaction: 3-hydroxybutanoyl-acp + NADP(+) = acetoacetyl-[acp] + NADPH
Not balanced or not checked.
Compounds:
- 3-hydroxybutanoyl-acp (MNXM10021; seedM:cpd16853)
- NADP(+) (MNXM5; chebi:58349), C21H25N7O17P3, charge -3, SMILES NC(=O)C1=CC=C[N+]([C@@H]2O[C@H](COP(=O)([O-])OP(=O)([O-])OC[C@H]3O[C@@H](N4C=NC5=C4N=CN=C5N)[C@H](OP(=O)([O-])[O-])[C@@H]3O)[C@@H](O)[C@H]2O)=C1
- acetoacetyl-[acp] (MNXM727386; chebi:2393), C4H5O2S*, charge 0, SMILES [*]SC(=O)CC(C)=O
- NADPH (MNXM738702; chebi:57783), C21H26N7O17P3, charge -4, SMILES NC(=O)C1=CN([C@@H]2O[C@H](COP(=O)([O-])OP(=O)([O-])OC[C@H]3O[C@@H](N4C=NC5=C4N=CN=C5N)[C@H](OP(=O)([O-])[O-])[C@@H]3O)[C@@H](O)[C@H]2O)C=CC1

The same reaction in each source database:
- ModelSEED rxn12938 (3-oxoacyl-[acyl-carrier-protein] reductase; FAS2_1_2): NADPH + H+ + Acetoacetyl-ACP = NADP + 3-hydroxybutanoyl-acp
- ModelSEED rxn39064 (Mitochondrial 3-oxoacyl-[acyl-carrier-protein] reductase; 3-oxoacyl-[acyl-carrier-protein] reductase; OAR1_1): NADPH + H+ + Acetoacetyl-ACP = NADP + 3-hydroxybutanoyl-acp
